Schematic depicting ghrelin’s proposed effect on contact dermatitis and psoriasis
Ghrelin protects against contact dermatitis and psoriasiform skin inflammation by antagonizing TNF-α/NF-κB signaling pathways. Ruize Qu, et al. Sci Rep. 2019;9:1348. PMC6362006, F7

Schematic depicting ghrelin’s proposed effect on contact dermatitis and psoriasis. TNF-α binds to TNFR, which activates IKK to phosphorylate and degrade IκBα. This change results in activation of the NF-κB signaling pathway, causing the secretion of proinflammatory cytokines and subsequent inflammation. Ghrelin exerts its effects through binding to GHSR1a, followed by antagonizing TNF-α, resulting in suppression of NF-κB signaling. This signaling pathway represents a potential therapeutic method for both contact dermatitis and psoriasis.

Automatic matches of the figure's words to Homo sapiens gene names (unchecked): FADD, TRAF2, TRADD, IL1B
